g6pc1a.2 (ZFIN:ZDB-GENE-050309-17)
GO-CAM causal activity model. Organism: Danio rerio.

Annotated activities:
- g6pc1a.2 acts causally upstream of or within response to (R)-carnitine [expression pattern: PMID 28102299]